cysteine-rich protein 2-binding protein
KEGG ortholog K24537
Symbol: KAT14

Functional classification:
- KEGG Orthology (KO) > Brite Hierarchies > Protein families: genetic information processing > Chromosome and associated proteins
- Chromosome and associated proteins > Eukaryotic type > Histone modification proteins > HAT complexes > ATAC complex

Genes in model organisms:
- Homo sapiens (human): KAT14
- Mus musculus (house mouse): Kat14
- Drosophila melanogaster (fruit fly): Atac2
- Rattus norvegicus (rat): Kat14
- Danio rerio (zebrafish): kat14

References:
- Weiskirchen R and Gressner AM. The cysteine- and glycine-rich LIM domain protein CRP2 specifically interacts with a novel human protein (CRP2BP). Biochem Biophys Res Commun 274:655-63 (2000) doi:10.1006/bbrc.2000.3187
